2,5-dimethyl-4-benzoquinone
Homo sapiens, Comparative Toxicogenomics Database, MeSH C020617

Interactions in context:
- 2,5-dimethyl-4-benzoquinone inhibits the reaction [Lipopolysaccharides results in increased expression of ACTA2 protein] (PMID 31935363)
- 2,5-dimethyl-4-benzoquinone inhibits the reaction [Lipopolysaccharides results in increased expression of CASP1 protein] (PMID 31935363)
- 2,5-dimethyl-4-benzoquinone inhibits the reaction [Lipopolysaccharides results in increased expression of CASP3 protein] (PMID 31935363)
- 2,5-dimethyl-4-benzoquinone inhibits the reaction [Lipopolysaccharides results in increased expression of CD14 protein] (PMID 31935363)
- 2,5-dimethyl-4-benzoquinone inhibits the reaction [Lipopolysaccharides results in increased expression of IL1B protein] (PMID 31935363)
- 2,5-dimethyl-4-benzoquinone inhibits the reaction [Lipopolysaccharides results in increased expression of TIMP1 protein] (PMID 31935363)
- 2,5-dimethyl-4-benzoquinone inhibits the reaction [Lipopolysaccharides results in increased expression of TLR4 protein] (PMID 31935363)
- 2,5-dimethyl-4-benzoquinone inhibits the reaction [Lipopolysaccharides results in increased expression of TNFRSF25 protein] (PMID 31935363)
- 2,5-dimethyl-4-benzoquinone inhibits the reaction [Lipopolysaccharides results in increased expression of XIAP protein] (PMID 31935363)

Effects on cell and tissue processes:
- 2,5-dimethyl-4-benzoquinone results in increased negative regulation of cell population proliferation, in Hepatic Stellate Cells, Cell Line, Transformed (PMID 31935363)
- 2,5-dimethyl-4-benzoquinone results in increased negative regulation of mitochondrial membrane potential, in Hepatic Stellate Cells, Cell Line, Transformed (PMID 31935363)
- 2,5-dimethyl-4-benzoquinone inhibits the reaction [Lipopolysaccharides results in increased positive regulation of collagen biosynthetic process], in Hepatic Stellate Cells, Cell Line, Transformed (PMID 31935363)
- 2,5-dimethyl-4-benzoquinone inhibits the reaction [Lipopolysaccharides results in increased positive regulation of reactive oxygen species biosynthetic process], in Hepatic Stellate Cells, Cell Line, Transformed (PMID 31935363)
- 2,5-dimethyl-4-benzoquinone inhibits the reaction [Lipopolysaccharides results in increased protein lipidation involved in autophagosome assembly], in Hepatic Stellate Cells, Cell Line, Transformed (PMID 31935363)
